Curated chemical-gene interactions, Comparative Toxicogenomics Database
Organism: Cricetinae

The compound results in increased expression of mRNA:
- TH (PMID 9263596)

Compound: Reserpine (MeSH D012110)
